A human signalling or metabolic network element (an asterisk marks a variant)

[Definition]
Cortisone+NADPH -- HSD11B1 -> Cortisol+NADP+

[Steps]
(1) Cortisone+NADPH is converted or moved to Cortisol+NADP+ by HSD11B1.

[Metabolites]
- Cortisone (C00762)
- NADPH (C00005)
- Cortisol (C00735)
- NADP+ (C00006)

[Genes]
- HSD11B1; hydroxysteroid 11-beta dehydrogenase 1 (GeneID 3290)

Name of this network: Cortisone reduction
KEGG network element N00309, Homo sapiens
Type: Reference

[Network maps]
- Steroid hormone biosynthesis (nt06019)

[Pathways]
- Steroid hormone biosynthesis (hsa00140)

[References]
- White PC et al. Physiological roles of 11 beta-hydroxysteroid dehydrogenase type 1 and hexose-6-phosphate dehydrogenase. Curr Opin Pediatr 20:453-7 (2008) doi:10.1097/MOP.0b013e328305e439
- Tomlinson JW and Stewart PM. Cortisol metabolism and the role of 11beta-hydroxysteroid dehydrogenase. Best Pract Res Clin Endocrinol Metab 15:61-78 (2001) doi:10.1053/beem.2000.0119
